Curated chemical-gene interactions, Comparative Toxicogenomics Database
Organism: Capra hircus

The compound results in decreased activity of protein:
- CAT (PMID 34964212)

Interactions in context:
- Acetylcysteine inhibits the reaction [the compound results in decreased activity of CAT protein] (PMID 34964212)

Effects on cell and tissue processes:
- Acetylcysteine inhibits the reaction [the compound results in increased apoptotic chromosome condensation], in Testis, Germ Cells (PMID 34964212)
- the compound results in increased apoptotic chromosome condensation, in Testis, Germ Cells (PMID 34964212)
- Acetylcysteine inhibits the reaction [the compound results in increased apoptotic process], in Testis, Cells (PMID 34964212)
- the compound results in increased apoptotic process, in Testis, Cells (PMID 34964212)
- Acetylcysteine inhibits the reaction [the compound results in decreased cellular metabolic process], in Testis, Germ Cells (PMID 34964212)
- the compound results in decreased cellular metabolic process, in Testis, Germ Cells (PMID 34964212)
- Acetylcysteine inhibits the reaction [[the compound results in increased detection of oxidative stress] which results in increased abundance of Malondialdehyde], in Testis, Cells (PMID 34964212)
- the compound results in increased detection of oxidative stress, in Testis, Cells (PMID 34964212)
- [the compound results in increased detection of oxidative stress] which results in increased abundance of Malondialdehyde, in Testis, Cells (PMID 34964212)
- Acetylcysteine inhibits the reaction [the compound results in decreased glutathione transferase activity], in Testis, Cells (PMID 34964212)
- the compound results in decreased glutathione transferase activity, in Testis, Cells (PMID 34964212)
- Acetylcysteine inhibits the reaction [[the compound affects lipid catabolic process] which results in increased abundance of Malondialdehyde], in Testis, Cells (PMID 34964212)
- the compound affects lipid catabolic process, in Testis, Cells (PMID 34964212)
- [the compound affects lipid catabolic process] which results in increased abundance of Malondialdehyde, in Testis, Cells (PMID 34964212)
- Acetylcysteine inhibits the reaction [the compound results in decreased superoxide dismutase activity], in Testis, Cells (PMID 34964212)
- the compound results in decreased superoxide dismutase activity, in Testis, Cells (PMID 34964212)
- Acetylcysteine inhibits the reaction [the compound results in increased vacuole organization], in Testis, Germ Cells (PMID 34964212)
- the compound results in increased vacuole organization, in Testis, Germ Cells (PMID 34964212)

Compound: Glyphosate (MeSH D000097797)
